Thermodynamics of the reactions of sulfate adenylyltransferase (EC 2.7.7.4), NIST TECRDB

ATP(aq) + sulfate(aq) = adenosine 5'-phosphosulfate(aq) + pyrophosphate(aq)
  Robbins P.W.; Lipmann F.; J. Biol. Chem.; 233 686 (1958). Buffer: Tris (0.1 mol dm-3) + HCl.
  - K' 1.1E-08, T 310.15 K, pH 8, rating C
ATP(aq) + sulfate(aq) = adenosine 5'-phosphosulfate(aq) + pyrophosphate(aq)
  Akagi J.M.; Campbell L.L.; J. Bacteriol.; 84 1194 (1962). Method: radioactivity. Buffer: Tris (0.067 mol dm-3).
  - K' 6.2E-09, T 303.15 K, pH 8, rating B
  - K' 1.8E-08, T 303.15 K, pH 7.2, rating B
ATP(aq) + sulfate(aq) = pyrophosphate(aq) + adenylylsulfate(aq)
  76FAR/CRY Method: radioactivity.
  - K' 2.5E-09, T 303.15 K, pH 8, rating B